Pathway figure: NAD(H) and NADP(H) Redox Couples and Cellular Energy Metabolism
Paper: NAD(H) and NADP(H) Redox Couples and Cellular Energy Metabolism. Wusheng Xiao, et al. Antioxid Redox Signal. 2018 Jan 20;28(3):251-272. PMC5737637, FIG. 2.
Candidate Homo sapiens genes, from OCR of the figure and alias matching: NAMPT, NADK, QPRT, ACMSD, NRK, NAPRT

Caption: Biosynthesis of NAD(P)+ in mammalian cells. NAD+ is synthesized by three pathways: the de novo pathway, the Preiss–Handler pathway, and the salvage pathway. De novo NAD+synthesis from L-Trp is mediated by enzymes in the kynurenine pathway. IDO/TDO catalyzes the first and rate-limiting step by converting L-Trp to N-formylkynurenine. After four enzymatic reactions, the intermediate ACMS undergoes spontaneous cyclization to form QA, which is the second rate-limiting step. QA is then converted to NAMN by QPRT using PRPP as a cosubstrate. In the Preiss–Handler pathway, NA is first metabolized into NAMN by NAPRT. The de novo and Preiss–Handler pathways converge at NAMN, which is further metabolized into NAAD by three NMNATs at the expense of ATP. NAD+ is synthesized from NAAD under the catalysis of NADSYNs. NAM and NR serve as NAD+ precursors for the salvage pathway, in which NAM and NR are initially converted into a common product, NMN, by NAMPT or NRK, respectively. Following that conversion, NMN is metabolized to NAD+ by the same NMNAT enzymes used by the other two pathways. Once formed, NAD+ can be phosphorylated into NADP+ by NADK. ACMS, 2-amino-3-carboxy-muconate-semialdehyde; IDO, indoleamine 2,3-dioxygenase; K3H, kynurenine-3-hydroxylase; KFase, kynurenine formamidase; NA, nicotinic acid; NAAD, NA adenine dinucleotide; NADK, NAD+ kinase; NADSYN, NAD+ synthetase; NAM, nicotinamide; NAMN, nicotinic acid mononucleotide; NAMPT, NAM phosphoribosyltransferase; NAPRT, NA phosphoribosyltransferase; NMNAT, NMN adenylyltransferase; NR, nicotinamide riboside; NRK, NR kinase; PRPP, phosphoribosyl pyrophosphate; QA, quinolinic acid; QPRT, quinolinate phosphoribosyltransferase; TDO, tryptophan 2,3-dioxygenase; Trp, tryptophan.
